# Lysine metabolism: reactions of human microbiome metabolites

Source: MiMeDB, the Microbial Metabolites Database

## Reactions (main precursor => main product)
1-Piperideine-2-carboxylic acid => L-Pipecolic acid; type: delta1-piperideine-2-carboxylate reductase, perixosomal; found in 1 microbe; source KEGG; VMH
Oxoglutaric acid => Oxoglutaric acid; enzyme: solute carrier family 25 (mitochondrial oxoadipate carrier), member 21; type: l-2-aminoadipate shuttle (cytosol/mitochondria); found in 1 microbe; source VMH
Oxoadipic acid => Carbon dioxide; enzyme: dihydrolipoamide dehydrogenase; type: 2-oxoadipate:lipoamde 2-oxidoreductase (decarboxylating and acceptor-succinylating), mitochondrial; found in 1 microbe; source KEGG; VMH
Water => Hydrogen Ion; type: l-aminoadipate-semialdehyde dehydrogenase (nadh), mitochondrial; found in 1 microbe; source KEGG; VMH
Oxoglutaric acid => Oxoadipic acid; type: 2-aminoadipate transaminase, irreversible; found in 1810 microbes, among them Mesorhizobium japonicum, Ochrobactrum anthropi, Ochrobactrum intermedium; source VMH
4-Trimethylammoniobutanoic acid => Carbon dioxide; enzyme: butyrobetaine (gamma), 2-oxoglutarate dioxygenase (gamma-butyrobetaine hydroxylase) 1; type: 4-trimethylammoniobutanoate, 2-oxoglutarate:oxygen oxidoreductase (3-hydroxylating); source KEGG; VMH